A KEGG ortholog group

Diseases:
Short rib-polydactyly syndrome (H00511)
Cranioectodermal dysplasia (H00529)
Short-rib thoracic dysplasia (H02157)

Functional classification:
KEGG Orthology (KO) > Brite Hierarchies > Protein families: signaling and cellular processes > Cilium and associated proteins
Cilium and associated proteins > Primary cilia and associated proteins > Intraflagellar transport (IFT) complex A

Name of this ortholog: WD repeat-containing protein 35
KEGG ortholog K19674
Symbol: WDR35, IFT121

Genes in model organisms:
Homo sapiens (human): WDR35
Mus musculus (house mouse): Wdr35
Drosophila melanogaster (fruit fly): Oseg4
Caenorhabditis elegans (nematode): ifta-1
Rattus norvegicus (rat): Wdr35
Danio rerio (zebrafish): wdr35

References:
Feng GG et al. Naofen, a novel WD40-repeat protein, mediates spontaneous and tumor necrosis factor-induced apoptosis. Biochem Biophys Res Commun 394:153-7 (2010) PMID:20193664
